Target: integrin α4β7
Class: catalytic receptor
Family: Integrins
Subunits: integrin, alpha 4 subunit (antigen CD49D, alpha 4 subunit of VLA-4 receptor)|integrin, beta 7 subunit

Ligands:
- Approved drug: vedolizumab (antibody, antagonist, selective; pIC50 8.3; human)
- carotegrast (inhibitor, inhibition; pIC50 8.5; human)
- emvistegrast (inhibitor, inhibition; pIC50 10.3; human)
- etrolizumab (inhibitor, binding, selective; pIC50 10.1; human)
- firategrast (inhibitor, inhibition; human; PMID 23419064)
- valategrast (inhibitor, inhibition; human; PMID 15545307)
- zaurategrast (inhibitor, inhibition; human; PMID 23472197)